Pathway figure: Main canonical pathways induced by cigarette smoke extract
Paper: Cigarette Smoke Enhances the Expression of Profibrotic Molecules in Alveolar Epithelial Cells. Marco Checa, et al. PLoS One. 2016;11(3):e0150383. PMC4775036, F5
Candidate Homo sapiens genes, from OCR of the figure and alias matching: FLT3, CTNNB1, HIF1A, NANOG, CNTF, NGF, TREM1, SEA

Caption: (A) Main canonical pathways induced by cigarette smoke extract at 1, 3 and 5 weeks of exposure. 1w (1 week of exposure to 5% CSE), 3w (3 weeks of exposure to 5% CSE), 5w (5 weeks of exposure to 5% CSE). (B) Deregulated genes (red) in the TGF-β1 signaling pathway (upper panel) and Wnt signaling pathway (bottom panel) in epithelial cells exposed to cigarette smoke extract compared to control cells.
